Pathway: heme O biosynthesis
Organism: Mycobacterium bovis (strain ATCC BAA-935 / AF2122/97)

Class: Porphyrin-containing compound metabolism

Sub-pathway: heme O from protoheme
Step 1 of 1: Protoheme IX farnesyltransferase, gene ctaB (BQ2027_MB1486), UniProt Q7U021, EC 2.5.1.141
  heme b + (2E,6E)-farnesyl diphosphate + H2O = Fe(II)-heme o + diphosphate [RHEA:28070]
  Location: Cell membrane; Multi-pass membrane protein
  Function: Converts heme B (protoheme IX) to heme O by substitution of the vinyl group on carbon 2 of heme B porphyrin ring with a hydroxyethyl farnesyl side group.
  Evidence for the pathway: by sequence model
